rose anthocyanin biosynthesis I (via cyanidin 5-O-β-D-glucoside)

Organisms with evidence: Rosa hybrid cultivar
Source: MetaCyc

Identifier: PWY-5160
Synonyms: rose anthocyanin biosynthesis I (via cyanidin 5-O-β-D-glucoside)
Pathway class: Anthocyanin Biosynthesis; Glycosylation
Part of: superpathway of anthocyanin biosynthesis (from cyanidin and cyanidin 3-O-glucoside)
Linked pathways: cyanidin -> anthocyanin biosynthesis
Expected taxonomic range: Rosales

Steps:
1. UDP-α-D-glucose + cyanidin => H+ + cyanidin 5-O-β-D-glucoside + UDP (EC 2.4.1.-; RXN-8005)
   enzyme: UDP-D-glucose:cyanidin 5-O-β-D-glucosyltransferase, gene not recorded (protein anthocyanidin 5,3-O-glycosyltransferase)
   enzyme: UDP-D-glucose:cyanidin 5-O-beta-D-glucosyltransferase [Rosa hybrid cultivar], encoded by RhGT1
2. UDP-α-D-glucose + cyanidin 5-O-β-D-glucoside => cyanidin 3,5-di-O-β-D-glucoside + UDP (EC 2.4.1.-; RXN-8006)
   enzyme: cyanidin 5,3-O-glycosyltransferase, gene not recorded (protein anthocyanidin 5,3-O-glycosyltransferase)
   enzyme: cyanidin 5,3-O-glycosyltransferase [Rosa hybrid cultivar], encoded by RhGT1

Genes (1): RhGT1
